The H+ or Na+-translocating NADH Dehydrogenase (NDH) Family (TC 3.D.1)

Transporter Classification Database family. Class 3: Primary Active Transporters; subclass 3.D: Oxidoreduction-driven transporters. Superfamily: Iron-Sulfur Protein (ISP) Superfamily.

NADH:ubiquinone oxidoreductases type I (NDH-Is) of bacteria and of eukaryotic mitochondria and chloroplasts couple electron transfer to the electrogenic transport of protons (Brandt, 2006) or Na+ (Gemperli, et al., 2007). The subunit, NuoL, is related to Na+/ H+antiporters of 2.A.63.1.1 (PhaA and PhaD). NuoL has been shown to transport Na+ and K+ independently of other Nuo subunits (Gemperli et al., 2007). These protein complexes are multi-subunit complexes with 13 or 14 recognized subunits in the E. coli or P. denitrificans complex and about 30-50 distinct subunits in the complexes of eukaryotic mitochondria. The structures and mechanisms of respiratory chain complex I have been reviewed (Sazanov 2015). There is a probable link between redox changes at heme a and modulation of intramolecular proton-transfer rates (Vilhjálmsdóttir et al. 2015). Respiratory complexes I, III and IV form a complex, and it's archetecture has been studied (Gu et al. 2016). The mechanism of electron flow-coupled proton pumping may involve the semi-quinone free radical (Ohnishi et al. 2018). The mammalian complex I pumps protons within water wires using tightly linked conformational and electrostatic coupling principles (Röpke et al. 2020). The binding pocket for quinones in mitochondrial respiratory complex I is also the site of binding of several chemical inhibitors of complex I activity (Murai 2020). Damage to cerebral mitochondria, particularly opening of the mitochondrial permeability transition pore (MPTP), provides a key mechanism of ischemic brain injury; therefore, modulation of MPTP may be a target for a neuroprotective strategy in ischemic brain pathologies. Brain tissue necrosis can be prevented by the biguanides, metformin and phenformin, as well as Complex I inhibitors rotenone and amobarbital and by the MPTP inhibitor cyclosporine A (Skemiene et al. 2020). The structure of the Escherichia coli respiratory complex I, reconstituted into lipid nanodiscs, revealed an uncoupled conformation (Kolata and Efremov 2021). Transcriptomic and metabolomic analyses revealed that the potent antifungal pyrylium salt inhibits mitochondrial complex I in Candida albicans (Lv et al. 2023). Quinone catalysis modulates proton transfer reactions in the membrane domain of respiratory complex I (Kim et al. 2023).

Complex I contains a ubiquinone binding pocket at the interface of the 49-kDa and PSST subunits. Close to iron-sulfur cluster N2, the proposed immediate electron donor for ubiquinone, a highly conserved tyrosine constitutes a critical element of the quinone reduction site. A possible quinone exchange path leads from cluster N2 to the N-terminal beta-sheet of the 49-kDa subunit (Tocilescu et al., 2010). All 45 subunits of the bovine NDHI have been sequenced (Cardol et al., 2004; Gabaldon et al., 2005). Each complex contains noncovalently bound FMN, coenzyme Q and several iron-sulfur centers. The bacterial NDHs have 8-9 iron-sulfur centers. Electrons pass from NADH to FMN, to the various iron-sulfur centers, and finally to ubiquinone or another quinone. NDHI, a complex I in mitochondria, forms a 'supercomplex' with complex III (3.D.3) and complex IV (3.D.4) (Schafer et al., 2007). The mechanistic details are discussed by Hirst (2010). The interaction of mitochondrial complex I with complex III is discussed by Dudkina et al. (2009). The x-ray structures of the functional modules of the 40 subunit Yarrowia lipolytica Complex I have been examined, and the basis for conformational coupling has been presented (Hunte et al., 2010). Moreover, a molecular mechanism of the proton pump has been proposed (Verkhovskaya and Bloch 2013). The cardiac mitochondria respirasome is adapted for the β-oxidation of fatty acids (Panov 2024).

The positions of all iron-sulfur clusters relative to the membrane arm were determined in the complete enzyme complex. The ubiquinone reduction site resides close to 30 Å above the membrane domain. The arrangement of functional modules suggests conformational coupling of redox chemistry with proton pumping and essentially excludes direct mechanisms. (Hunte et al., 2010) suggest that a ~60 Å long helical transmission-element is critical for transducing conformational energy to proton-pumping elements in the distal module of the membrane arm. The x-ray structures of various complexes have been solved, and a coupling mechanism involving long range conformational changes has been proposed (Sazanov et al. 2013). There are several assembly proteins for complex 1, and NDUFAF6 (333 aas; Q3300K2) plays important roles in complex I assembly and mitochondrial disease (Sung et al. 2024). Metformin, a drug that reduces circulating glucose, acts by inhibiting mitochondrial complex I (Green 2024). An uncoupled conformation of complex I has been identified (Kolata and Efremov 2021).

The mammalian enzyme complexes contain several water soluble peripheral membrane proteins which are anchored to the integral membrane constituents. The seven most hydrophobic proteins of the complex are encoded within mammalian or fungal mitochondrial genomes while the remainder are nuclearly encoded (Brandt, 2006; Gray et al., 2004). All thirteen of the E. coli proteins, which comprise NADH dehydrogenase I and are encoded within the nuo operon, are homologous to mitochondrial complex I subunits. Fearnley and Walker (1992) have provided multiple alignments and hydropathy plots for many of the NDH complex subunits, but phylogenetic analyses are not included. NDH-I complexes contrast with NDH-II complexes that do not transport H+ or Na+. Nelfinavir, an anticancer drug, induces lipid bilayer stress in cellular organelles that disrupts mitochondrial respiration and transmembrane protein transport via metabolic rewiring and activation of the unfolded protein response (Besse et al. 2021). Reactive oxygen species (ROS) (particularly hydroxyl radicals) reduce complex I activity by making the membrane more polar and by increasing its hydrogen bonding capability. This mechanism is transient and not permanent (Eisermann et al. 2024).

Efremov et al. (2010) have determined the structure of the E. coli NDH-I transmembrane structure at 3.9 A resolution. The antiporter-like subunits NuoL/M/N each contains 14 conserved transmembrane (TM) helices. Two of them are discontinuous, but subunit NuoL contains a 110-A long amphipathic α-helix, spanning the entire length of the domain. The structure of the entire complex I from Thermus thermophilus at 4.5 A resolution reveals an L-shaped assembly with 63 TM helices. The architecture of the complex suggests that the conformational changes at the interface of the two main domains drives the long amphipathic α-helix of NuoL in a piston-like motion, tilting nearby discontinuous TM helices, resulting in proton translocation (Efremov et al., 2010). This work has been reviewed and evaluated (Efremov and Sazanov, 2011b). Terminal respiratory oxidases allow microorganisms to adapt to low-oxygen conditions, survive in chemically aggressive environments and acquire antibiotic resistance (Siletsky and Borisov 2021). Three-dimensional structures with atomic resolution of members of all major groups of terminal respiratory oxidases, heme-copper oxidases, and bd-type cytochromes, have been obtained. These groups of enzymes have different origins, but all of them are united by a catalytic reaction of four-electron reduction in oxygen into water which proceeds without the formation and release of potentially dangerous ROS from active sites. The review by Siletsky and Borisov 2021 analyzes structural and functional studies of oxygen reduction intermediates in the active sites of terminal respiratory oxidases, the features of catalytic cycles, and the properties of the active sites of these enzymes.

The NDH family includes complexes in bacteria, archaea and eukaryotic organelles (mitochondria and chloroplasts) that may use different electron donors. Thus, the bacterial and mitochondrial complexes function as NADH dehydrogenases, but some of the archaeal complexes function as F420H2 dehydrogenases (see TC# 3.D.9). The electron donor(s) for the cyanobacterial and plastid complexes is (are) not yet known. Despite the potentially different electron input sites, eleven polypeptide chains constitute the structural framework for proton translocation and quinone binding. At least six of these subunits are also present in a family of membrane-bound multisubunit [NiFe] hydrogenases. One of these hydrogenases (from Paracoccus furiosus) has been shown to couple electron transfer to H+ translocation (Friedrich and Scheide, 2000; Sapra et al., 2003). In E. coli these hydrogenases are hydrogenases 3 and 4 of the formate hydrogen lyase system. They also include the CO-induced hydrogenase of Rhodospirillum rubrum and the Ech hydrogenase of Methanosarcina barkerei. The archaeal hydrogenase transfers reducing equivalents generated by the oxidation of the low potential electron donor ferridoxin to protons, yielding H2, coupled to the generation of a pmf (Sapra et al., 2003). Several archaea have two such enzymes of unknown physiological function.

Campylobacter jejuni encodes 12 of the 14 subunits that make up the respiratory NADH ubiquinone oxidoreductase (complex I). The two nuo genes not present in C. jejuni encode the NADH dehydrogenase, and in their place in the operon are the novel genes designated as Cj1575c (CAL25672) and Cj1574c (CAL35671; 24% identical and 41% similar (e-5) to ORF1 of plasmid pIP501 (3.A.7.14.1)). Mutants were generated in which each of the 12 nuo genes (homologues to known complex I subunits) were disrupted or deleted (Weerakoon and Olson, 2008). Each of the nuo mutants do not grow in amino acid-based media unless supplemented with an alternative respiratory substrate such as formate. Unlike the nuo genes, Cj1574c is an essential gene and could not be disrupted unless an intact copy of the gene was provided at an unrelated site on the chromosome. A nuo deletion mutant can efficiently respire formate but is deficient in α-ketoglutarate respiratory activity when compared to wild type cells. In C. jejuni, α-ketoglutarate respiration is mediated by 2-oxoglutarate:acceptor oxidoreductase. Mutagenesis of this enzyme abolished α-ketoglutarate-dependent O2 uptake and failed to reduce the electron transport chain. The electron acceptor for this 2-oxoglutarate oxidoreductase was determined to be flavodoxin, which was also found to be an essential protein in C. jejuni. A model was presented by Weerakoon and Olson (2008) in which CJ1574 mediates electron flow into the respiratory transport chain from reduced flavodoxin and through complex I to ubiquinone.

Oxidation of NADH by submitochondrial particles (SMPs) from the yeast Yarrowia lipolytica is coupled to protonophore-resistant Na+ uptake, indicating that a redox-driven, primary Na+ pump is operative in the inner mitochondrial membrane. A respiratory NADH dehydrogenase couples NADH-dependent reduction of ubiquinone to Na+ translocation. NADH-driven Na+ transport was sensitive rotenone, a specific inhibitor of complex I (Lin et al., 2008). Grivennikova et al. 2024 have reviewed current information on the structure and subunit composition of complexes I of both eukaryotes and prokaryotes. They examine reactions catalyzed by this enzyme and ways to regulate them. Structural elucidation of the mechanism for inhibitor resistance in the Na+-translocating NADH-Ubiquinone Oxidoreductase from Vibrio cholerae has been reported (Ishikawa-Fukuda et al. 2025).

E. coli complex I (NADH dehydrogenase) is capable of proton translocation in the same direction to the established Δψ, showing that in the tested conditions, the coupling ion is H+ (Batista and Pereira 2011). Na+ transport in the opposite direction was observed, and although Na+ was not necessary for the catalytic or proton transport activities, its presence increased the latter. H+ was translocated by the P. denitrificans complex I, but in this case, H+ transport was not influenced by Na+, and Na+ transport was not observed. Possibly, the E. coli complex I has two energy coupling sites (one Naindependent and the other Na+ dependent), as observed for the Rhodothermus marinus complex I, whereas the coupling mechanism of the P. denitrificans enzyme is completely Na+ independent. It is also possible that another transporter catalyzes the uptake of Na+. Complex I energy transduction by proton pumping may not be exclusive to the R. marinus enzyme. The Na+/H+ antiport activity seems not to be a general property of complex I (Batista and Pereira 2011).

The NADH-driven respiratory Na+ pump in Klebsiella pneumoniae was first reported by Peter Dimroth and co-workers (Steffen and Steuber 2013). The 3D structures of complex I from different organisms support the idea that the mechanism of cation transport by complex I involves conformational changes of the membrane-bound NuoL, NuoM and NuoN subunits. In vitro methods to follow Na+ transport were compared with in vivo approaches to test whether complex I, or its individual NuoL, NuoM or NuoN subunits, extrude Na+ from the cytoplasm to the periplasm of bacterial host cells. A truncated NuoL subunit of the E. coli complex which comprises amino acids 1-369 exhibits Na+ transport activity in vitro. This observation, together with an analysis of putative cation channels in NuoL, suggests that there exists in NuoL at least one continuous pathway for cations lined by amino acid residues from transmembrane segments 3, 4, 5, 7 and 8. Finally, Na+ transport by mitochondrial complex I has been discussed with respect to its possible role in the cycling of Na+ across the inner mitochondrial membrane (Steffen and Steuber 2013).

Three of the conserved, membrane-bound subunits in NADH dehydrogenase are related to each other, and to Mrp sodium-proton antiporters. Structural analysis of two prokaryotic complexes I revealed that the three subunits each contain fourteen transmembrane helices that overlay in structural alignments: the translocation of three protons may be coordinated by a lateral helix connecting them together (Efremov et al., 2010). The architecture of respiratory complex I. Nature 465, 441-447). Birrel & Hirst (2010) showed that in higher metazoans the threefold symmetry is broken by the loss of three helices from subunit ND2.

M. mazei and M. barkeri belong to the group of aceticlastic methanogens and converts acetate into the potent greenhouse gases CO2 and CH4. The aceticlastic respiratory chain involved in methane formation comprises the three transmembrane proteins Ech hydrogenase, F(420) nonreducing hydrogenase and heterodisulfide reductase. All three contribute to the proton motive force. ATP synthesis was observed in a cytoplasm-free vesicular system that was dependent on the oxidation of reduced ferredoxin and the formation of molecular hydrogen (Welte et al., 2010). ATP formation was not observed in a deletion mutant strain. Proton protonophores led to complete inhibition of ATP formation without inhibiting hydrogen production, whereas sodium ion ionophores did not affect ATP formation. Welte et al. (2010) concluded that the Ech hydrogenase complex acts as a primary proton pump in a ferredoxin-dependent electron transport system.

Efremov and Sazanov (2011) have reported the crystal structure of the membrane domain of complex I at 3.0 Å resolution. It includes six subunits, NuoL, NuoM, NuoN, NuoA, NuoJ and NuoK, with 55 transmembrane helices. The fold of the homologous antiporter-like subunits L, M and N is novel, with two inverted structural repeats of five transmembrane helices arranged, unusually, face-to-back. Each repeat includes a discontinuous transmembrane helix and forms half of a channel across the membrane. A network of conserved polar residues connects the two half-channels, completing the proton translocation pathway. Unexpectedly, lysines rather than carboxylate residues act as the main elements of the proton pump in these subunits. The fourth probable proton-translocation channel is at the interface of subunits N, K, J and A. The structure indicates that proton translocation in complex I, uniquely, involves coordinated conformational changes in six symmetrical structural elements.

The architecture of the hydrophobic region of complex I shows multiple proton transporters that are mechanically interlinked. Transduction of conformational changes to drive the transmembrane transporters linked by a 'connecting rod' during the reduction of ubiquinone (Q) can account for two or three of the four protons pumped per NADH oxidized. The remaining proton must be pumped by direct coupling at the Q-binding site. Treberg et al. (2011) proposed direct and indirect coupling mechanisms to account for the pumping of the four protons.

The first crystal structure of the entire, intact complex I (from Thermus thermophilus) at 3.3 A resolution has been reported (Baradaran et al. 2013). The structure of the 536-kDa complex comprises 16 different subunits, with a total of 64 transmembrane helices and 9 iron-sulphur clusters. The core fold of subunit Nqo8 (ND1 in humans) is, unexpectedly, similar to a half-channel of the antiporter-like subunits. Small subunits nearby form a linked second half-channel, which completes the fourth proton-translocation pathway (present in addition to the channels in three antiporter-like subunits). The quinone-binding site is unusually long, narrow and enclosed. The quinone headgroup binds at the deep end of this chamber, near iron-sulphur cluster N2. The chamber is linked to the fourth channel by a 'funnel' of charged residues. The link continues over the entire membrane domain as a flexible central axis of charged and polar residues, and probably has a leading role in the propagation of conformational changes, aided by coupling elements. The structure suggests that a unique, out-of-the-membrane quinone-reaction chamber enables the redox energy to drive concerted long-range conformational changes in the four antiporter-like domains, resulting in translocation of four protons per cycle (Baradaran et al., 2013).

The x-ray structure of mitochondrial complex I has been solved at a resolution of 3.6 to 3.9 angstroms, describing in detail the central subunits that execute the bioenergetic function (Zickermann et al. 2015). A continuous axis of basic and acidic residues running centrally through the membrane arm connects the ubiquinone reduction site in the hydrophilic arm to four putative proton-pumping units. The binding position for a substrate analogous inhibitor and blockage of the predicted ubiquinone binding site provide a model for the 'deactive' form of the enzyme. The proposed transition into the active form is based on a concerted structural rearrangement at the ubiquinone reduction site, providing support for a two-state stabilization-change mechanism of proton pumping (Zickermann et al. 2015). The largest membrane-embedded subunits, ND5, ND4, and ND2, share a similar core of 14 TMSs with two repeats of five TMHs (A, TMH4–8; B, TMH9–13) in inverted topology. Each repeat features a discontinuous helix (TMH7a/b, TMH12a/b). Such helices are hallmarks of ion-translocating membrane proteins (Zickermann et al. 2015). Indeed, ND5, ND4, and ND2 are homologous to the Mrp Na+/H+ antiporter family, which suggests a role in proton pumping (Zickermann et al. 2015). ND5 has a C-terminal extension with a lateral helix, >60 Å long, lining ND5, ND4, and ND2 on the concave side of the arm close to the matrix side. The C terminus of ND5 is anchored to ND2 via a V-shaped arrangement of TMSs 16 and 17. The lateral helix was previously identified in the low-resolution analysis of mitochondrial complex I from Y. lipolytica, and is also present in the bacterial and bovine complexes in which its C terminus is anchored by one TMS only.

Berrisford et al. 2016; have solved the crystal structures of the hydrophilic domain of complex I from Thermus thermophilus, the membrane domain from Escherichia coli and more recently of the intact, entire complex I from T. thermophilus (536 kDa, 16 subunits, 9 iron- sulphur clusters, 64 transmembrane helices). The 95 Å long electron transfer pathway through the enzyme proceeds from the primary electron acceptor flavin mononucleotide through seven conserved Fe-S clusters to the unusual elongated quinone-binding site at the interface with the membrane domain. Four putative proton translocation channels are found in the membrane domain, all linked by the central flexible axis containing charged residues. The redox energy of electron transfer is coupled to proton translocation by the as yet undefined mechanism proposed to involve long-range conformational changes.

Mitochondrial electron transport chain complexes are organized into supercomplexes responsible for carrying out cellular respiration. Letts et al. 2016 presented the architectures of mammalian (ovine) supercomplexes determined by cryo-electron microscopy. The former group identified two distinct arrangements of supercomplex CICIII2CIV (the respirasome)-a major 'tight' form and a minor 'loose' form (resolved at the resolution of 5.8 A and 6.7 A, respectively), which may represent different stages in supercomplex assembly or disassembly.They also determined an architecture of supercomplex CICIII2 at 7.8 A resolution. All observed density could be attributed to the known 80 subunits of the individual complexes, including 132 transmembrane helices. The individual complexes form tight interactions that vary between the architectures, with complex IV subunit COX7a switching contact from complex III to complex I. The arrangement of active sites within the supercomplex may help control reactive oxygen species production (Letts et al. 2016). Gu et al. 2016 reported the 5.4 Å structure of the 1.7 MDa respirasome from pig heart. The CIII dimer as well as CIV bind to the same side of the L-shaped CI with their TMSs aligned to form a transmembrane disk. Complexes I, III and IV, comprising the respirasome, have been solved by cryo-EM, showing the architecture of the respirasome with near-atomic detail. ATP synthase occurs as dimers in the inner membrane, which by its curvature is responsible for the folding of the membrane into cristae. This allows for a huge increase in available surface area that makes mitochondria the efficient energy organelles of the eukaryotic cell (Sousa et al. 2018).

Fiedorczuk et al. 2016 identified All 14 conserved core subunits and 31 mitochondrial supernumerary subunits within the L-shaped molecule. The hydrophilic matrix arm includes flavin mononucleotide and 8 iron-sulfur clusters involved in electron transfer, and the membrane arm contains 78 transmembrane helices, mostly contributed by antiporter-like subunits involved in proton translocation. Supernumerary subunits form an interlinked, stabilizing shell around the conserved core. Tightly bound lipids (including cardiolipins) further stabilize interactions between the hydrophobic subunits. Subunits with possible regulatory roles contain additional cofactors, NADPH and two phosphopantetheine molecules, which are probably involved in inter-subunit interactions. The two different conformations of the complex, may be related to the conformationally driven coupling mechanism and to the active-deactive transition of the enzyme.

In Prevotella bryantii, the Na+-translocating NADH:quinone oxidoreductase (NQR) and quinol:fumarate reductase (QFR) interact using menaquinone as electron carrier, catalyzing NADH:fumarate oxidoreduction (Hau et al. 2023). P. bryantii NQR establishes a sodium-motive force, whereas P. bryantii QFR does not contribute to membrane energization. Hau et al. 2023 presented 3D structural models of NQR and QFR from P. bryantii to predict cofactor-binding sites, electron transfer routes and interaction with substrates. Molecular docking revealed the proposed mode of menaquinone binding to the quinone site of subunit NqrB of P. bryantii NQR. A comparison of the 3D model of P. bryantii QFR with experimentally determined structures suggests alternative pathways for transmembrane proton transport in this type of QFR. These findings are relevant for NADH-dependent succinate formation in anaerobic bacteria which operate both NQR and QFR.

Mitochondrial complex I transfers electrons from NADH to ubiquinone, and defects are common among mitochondrial diseases, especially in childhood. NDUFA12, located in complex I's transmembrane domain, is not directly involved in catalytic activity, but NDUFA mutations are associated with Leigh syndrome and complex I defects. Complex I deficiency typically manifests as bilateral brainstem lesions and presents with dystonia, hypotonia, and optic nerve damage. Koçak et al. 2025 discuss a patient with an NDUFA12 mutation resembling neuromyelitis optica spectrum disorder clinically and radiologically, highlighting the importance of considering NDUFA12 mutations in dystonia and optic neuritis diagnoses, particularly in neuromyelitis optica spectrum disorder cases (Koçak et al. 2025). Cryo-EM has been used to characterize Mitochondrial Complex I and ATP Synthase (Kühlbrandt et al. 2025).

The generalized transport reactions catalyzed by NDH family members are:

NADH + ubiquinone + 4H+ (in) → NAD+ + ubiquinol + 4H+ (out)